Vonlerolizumab (USAN/INN)
KEGG drug D11268
Also called: Pogalizumab

## Properties
Formula: C6444H9976N1716O2024S44
Exact mass: 145191.8158
Mol weight: 145281.38
Type: Peptide Monoclonal antibody
Sequence: (Heavy chain) EVQLVQSGAE VKKPGASVKV SCKASGYTFT DSYMSWVRQA PGQGLEWIGD MYPDNGDSSY NQKFRERVTI TRDTSTSTAY LELSSLRSED TAVYYCVLAP RWYFSVWGQG TLVTVSSAST KGPSVFPLAP SSKSTSGGTA ALGCLVKDYF PEPVTVSWNS GALTSGVHTF PAVLQSSGLY SLSSVVTVPS SSLGTQTYIC NVNHKPSNTK VDKKVEPKSC DKTHTCPPCP APELLGGPSV FLFPPKPKDT LMISRTPEVT CVVVDVSHED PEVKFNWYVD GVEVHNAKTK PREEQYNSTY RVVSVLTVLH QDWLNGKEYK CKVSNKALPA PIEKTISKAK GQPREPQVYT LPPSREEMTK NQVSLTCLVK GFYPSDIAVE WESNGQPENN YKTTPPVLDS DGSFFLYSKL TVDKSRWQQG NVFSCSVMHE ALHNHYTQKS LSLSPGK (Light chain) DIQMTQSPSS LSASVGDRVT ITCRASQDIS NYLNWYQQKP GKAPKLLIYY TSRLRSGVPS RFSGSGSGTD FTLTISSLQP EDFATYYCQQ GHTLPPTFGQ GTKVEIKRTV AAPSVFIFPP SDEQLKSGTA SVVCLLNNFY PREAKVQWKV DNALQSGNSQ ESVTEQDSKD STYSLSSTLT LSKADYEKHK VYACEVTHQG LSSPVTKSFN RGEC (Disulfide bridge: H22-H96, H144-H200, H220-L214, H226-H'226, H229-H'229, H261-H321, H367-H425, H'22-H'96, H'144-H'200, H'220-L'214, H'261-H'321, H'367-H'425, L23-L88, L134-L194, L'23-L'88, L'134-L'194)

## Efficacy
Antineoplastic, Anti-CD134 antibody

## Targets
TNFRSF4 (CD134, OX40)

## Pathways of the targets
Cytokine-cytokine receptor interaction (hsa04060)

## Classification
Target-based classification of drugs > Signaling molecules and receptors > Cytokine receptors > Tumor necrosis factor receptors > TNFRSF4 (CD134, OX40)

## Cross-references
CAS: 1638935-72-4
PubChem: 384585246
